DNAH8
Organism: Homo sapiens
Identifier: Q96JB1
Protein name: Dynein axonemal heavy chain 8

Regulation collected from pathway and interaction resources:
- Signalling regulators without a cited paper, each inhibits DNAH8: CALD1, NEB [Wang]
- Signalling regulators without a cited paper, each activates DNAH8: CARM1, KIF2C, SST, STK11 [Wang]
- FOXP3 (Forkhead box protein P3) regulates transcription of DNAH8 [HTRIdb; PMID 20554955]

Intercellular roles and location: intracellular